# The AP-4 Complex Accessory Subunit RUSC2 (RUSC2) Family (TC 8.A.189)

Transporter Classification Database family. Class 8: Accessory Factors Involved in Transport; subclass 8.A: Auxiliary transport proteins. 5 transport systems.

8.A.189.1.1  AP-4 complex accessory subunit, RUSC2, of 1516 aas and up to 4 TMSs in residues 1000 - 1170. RUSC2 and WDR47 oppositely regulate kinesin-1-dependent distribution of ATG9A to the cell periphery (Guardia et al. 2021).
  Example: RUSSC2 of Homo sapiens
  Protein: RUSC2 (Q8N2Y8) - AP-4 complex accessory subunit RUSC2 - Homo sapiens (Human) - 2 TMS - Cytoplasm

8.A.189.1.2  Uncharacterized protein of 1351 aas and 3 TMSs, one N-terminal and two between residues 1100 and 1170.
  Example: UP of Varroa destructor (honeybee mite)
  Protein: XP_022661087.1 - uncharacterized protein LOC111250310 isoform X3 - Varroa destructor - 3 TMS

8.A.189.1.3  Uncharacterized protein of 1275 aas and possibly 0 TMSs
  Example: UP of Rotaria magnacalcarata
  Protein: CAF2126625.1 - unnamed protein product - Rotaria magnacalcarata

8.A.189.1.4  RUN and SH3 domain-containing protein 1 of 1536 aas and 4 or 5 TMSs between residues 1100 and 1280.
  Example: RUN & SH3 protein of Fasciola hepatica (liver fluke)
  Protein: THD25096.1 - RUN and SH3 domain-containing protein 1 - Fasciola hepatica

8.A.189.2.1  Uncharacterized protein of 1723 aas and 1 N-terminal TMS, 1 C-terminal TMS, and possibly additional TMSs in between these two.
  Example: UP of Capsaspora owczarzaki
  Protein: KJE94133.1 - hypothetical protein, variant - Capsaspora owczarzaki ATCC 30864